EC 4.3.1.4: formimidoyltetrahydrofolate cyclodeaminase (BRENDA)
Reaction: 5-formimidoyltetrahydrofolate = 5,10-methenyltetrahydrofolate + NH3
Class: Lyases > Carbon-nitrogen lyases > Ammonia-lyases
Synonyms: deaminase, formiminotetrahydrofolate cyclo-, formimino-THF cyclodeaminase, formiminotransferase cyclodeaminase, FTCD, Formiminotetrahydrofolate cyclodeaminase, formimidoyltetrahydrofolate cyclodeaminase, 58K Golgi protein
BRENDA pathways: histidine metabolism; purine metabolism
KEGG pathways: One carbon pool by folate
MetaCyc pathways: L-histidine degradation III; purine nucleobases degradation I (anaerobic); purine nucleobases degradation II (anaerobic)

Protein:
- Clostridium cylindrosporum, Clostridium acidi-urici, Oryctolagus cuniculus, Sus scrofa, Homo sapiens, Rattus norvegicus, Meleagris gallopavo, Thermotoga maritima, Mammalia [Rabinowitz 1956, Uyeda 1967, Slavik 1974, Drury 1975, Beaudet 1976, Drury 1977, MacKenzie 1980a, MacKenzie 1980b, MacKenzie 1980c, Paquin 1985, Cooperman 1985, Findlay 1987, Findlay 1988, Hennig 1998, Gao 1998, Lapierre 1999, Bashour 1998, Kohls 2000, Muratori 2001, Xu 2005, Hagiwara 2006, Poon 2007]
- Madin-Darby; Canis lupus familiaris, Canis lupus familiaris Madin-Darby [Hennig 1998]
- Ftcd (O88618) (recombinant); Rattus norvegicus [Mao 2004]
- FTCD (O95954); Homo sapiens [Renous 2004, Seimiya 2008]
- FTCD (P53603); Sus scrofa [Hennig 1998, Murley 1993]
- FTCD (Q9YH58); Gallus gallus [Hennig 1998]

Reaction and mechanism:
- 5-formimidoyltetrahydrofolate = 5,10-methenyltetrahydrofolate + NH3 (mechanism); Clostridium cylindrosporum, Sus scrofa [Rabinowitz 1956, Kohls 2000]

Natural substrates and products:
- FTCD is a liver-specific enzyme that controls folic acid metabolism; Homo sapiens [Seimiya 2008]
- direct transfer of the formimino intermediates between the active sites of the formiminotransferase-cyclodeaminase enzyme complex, with complete "channeling" of the pentaglutamate; Sus scrofa [Paquin 1985, Findlay 1987, Findlay 1988]
- downregulation of FTCD participates in liver carcinogenesis; Homo sapiens [Seimiya 2008]
- folate-dependent bifunctional enzyme formiminoglutamate: tetrahydrofolate formiminotransferase-formiminotetrahydrofolate cyclodeaminase catalyzes two sequential reactions of the histidine degradation pathway; Sus scrofa, Rattus norvegicus [Drury 1977, MacKenzie 1980a, MacKenzie 1980b, MacKenzie 1980c, Paquin 1985, Findlay 1987, Bashour 1998]
- formiminotransferase cyclodeaminase enzyme complex is a liver-specific autoantigen recognized by sera of patients with autoimmune hepatitis; Homo sapiens [Lapierre 1999]
- 5-formimidoyltetrahydrofolate -> 5,10-methenyltetrahydrofolate + NH3; Homo sapiens, Mammalia [Hagiwara 2006, Poon 2007]
- 5-formiminotetrahydrofolate -> ?; Clostridium cylindrosporum, Sus scrofa, Oryctolagus cuniculus, Clostridium acidi-urici, Homo sapiens, Rattus norvegicus, Meleagris gallopavo, Canis lupus familiaris, Gallus gallus, Canis lupus familiaris Madin-Darby [Rabinowitz 1956, Uyeda 1967, Slavik 1974, Drury 1975, Beaudet 1976, Drury 1977, MacKenzie 1980a, MacKenzie 1980b, MacKenzie 1980c, Paquin 1985, Cooperman 1985, Findlay 1987, Findlay 1988, Hennig 1998, Gao 1998, Lapierre 1999, Murley 1993, Bashour 1998]

Substrates and products:
- (-)-formiminotetrahydrofolate -> ?; Clostridium cylindrosporum [Uyeda 1967]
- (-)-formiminotetrahydropteroyl-gamma-L-glutamyl-gamma-L-glutamyl-L-glutamate -> ?; Clostridium cylindrosporum [Uyeda 1967]
- (-)-formiminotetrahydropteroyl-L-aspartate -> ?; Clostridium cylindrosporum [Uyeda 1967]
- (-/+)-formiminotetrahydropteroate -> ?; Clostridium cylindrosporum [Uyeda 1967]
- (-/+)-formiminotetrahydropteroyl-D-glutamate -> ?; Clostridium cylindrosporum [Uyeda 1967]
- (6S)-5-formimino-5,6,7,8-tetrahydropteroylglutamate -> ?; Sus scrofa [Paquin 1985]
- (6S)-5-formimino-5,6,7,8-tetrahydropteroylglutamate <=> ?; Sus scrofa [Findlay 1988]
- (6S)-5-formimino-5,6,7,8-tetrahydropteroylheptaglutamate -> ?; Sus scrofa [Paquin 1985]
- (6S)-5-formimino-5,6,7,8-tetrahydropteroylhexaglutamate -> ?; Sus scrofa [Paquin 1985]
- (6S)-5-formimino-5,6,7,8-tetrahydropteroylpentaglutamate -> ?; Sus scrofa [Paquin 1985]
- (6S)-5-formimino-5,6,7,8-tetrahydropteroylpentaglutamate <=> ? ((6S)-5-formimino-5-tetrahydropteroylpentaglutamate); Sus scrofa [Findlay 1988]
- (6S)-5-formimino-5,6,7,8-tetrahydropteroyltetraglutamate -> ?; Sus scrofa [Paquin 1985]
- (6S)-5-formimino-5,6,7,8-tetrahydropteroyltetraglutamate <=> ?; Sus scrofa [Findlay 1988]
- (6S)-5-formimino-5,6,7,8-tetrahydropteroyltriglutamate -> ?; Sus scrofa [Paquin 1985]
- (6S)-5-formimino-5,6,7,8-tetrahydropteroyltriglutamate <=> ?; Sus scrofa [Findlay 1988]
- 5-formiminotetrahydrofolate -> 5,10-methenyltetrahydrofolate + NH3; Clostridium acidi-urici, Sus scrofa, Meleagris gallopavo, Homo sapiens, Rattus norvegicus, Canis lupus familiaris, Gallus gallus, Canis lupus familiaris Madin-Darby [Uyeda 1967, Slavik 1974, Drury 1975, Beaudet 1976, Drury 1977, MacKenzie 1980b, MacKenzie 1980c, Paquin 1985, Hennig 1998, Gao 1998, Lapierre 1999, Murley 1993, Bashour 1998]
- 5-formiminotetrahydrofolate <=> 5,10-methenyltetrahydrofolate + NH3; Clostridium cylindrosporum, Sus scrofa, Oryctolagus cuniculus [Rabinowitz 1956, Uyeda 1967, MacKenzie 1980a]
- 5-formiminotetrahydrofolate <=> 5,10-methenyltetrahydrofolate + NH3 (5-formiminotetrahydropteroylglutamate); Sus scrofa [Findlay 1987, Findlay 1988]
- 5-formiminotetrahydrofolate <=> 5,10-methenyltetrahydrofolate + NH3 (5-formiminotetrahydropteroylglutamate; product: 5,10-methenyltetrahydropteroylglutamate); Homo sapiens, Rattus norvegicus [Cooperman 1985]
- 5-formiminotetrahydrofolate <=> 5,10-methenyltetrahydrofolate + NH3 (reaction is reversible to small extent at pH 8.2); Clostridium cylindrosporum [Uyeda 1967]

Metals and ions:
- K+ (activates); Sus scrofa, Homo sapiens, Rattus norvegicus [MacKenzie 1980a, Cooperman 1985]
- NH4+ (activates); Homo sapiens, Rattus norvegicus [Cooperman 1985]

Inhibitors (-):
- in tumor tissues compared with adjacent nontumor tissue, mRNA levels and the expression of formiminotransferase cyclodeaminase decreases in tumor; Homo sapiens [Seimiya 2008]
- (6S)-5,6,7,8-tetrahydropteroylpolyglutamate; Sus scrofa [Paquin 1985]
- 10-methyltetrahydrofolate (competitive); Clostridium cylindrosporum [Uyeda 1967]
- 2-hydroxy-2-deaminotetrahydrofolate (competitive); Clostridium cylindrosporum [Uyeda 1967]
- 4-amino-4-deoxy-10-methylfolate (competitive); Clostridium cylindrosporum [Uyeda 1967]
- 4-amino-4-deoxyfolate (competitive); Clostridium cylindrosporum [Uyeda 1967]
- 4-amino-4-deoxytetrahydrofolate (competitive); Clostridium cylindrosporum [Uyeda 1967]
- 5,5'-dithiobis(2-nitrobenzoate); Sus scrofa [MacKenzie 1980b]
- 5,5'-dithiobis(2-nitrobenzoate) (reversible with dithiothreitol, folate protects); Sus scrofa [Drury 1977]
- folate; Sus scrofa [Drury 1977, MacKenzie 1980b]
- HgCl2 (0.05 mM, triethanolamine-HCl, pH 8.0, 95% loss of activity); Sus scrofa [Drury 1977]
- tetrahydrofolate; Clostridium acidi-urici, Sus scrofa [Uyeda 1967]
- tetrahydrofolate (competitive); Clostridium cylindrosporum [Uyeda 1967]
- Urea (complete inhibition at a concentration of 1 M in triethanolamine hdrochloride buffer, folate and pteroylpolyglutamates protect); Sus scrofa [Findlay 1987]
- Zn2+; Clostridium cylindrosporum [Uyeda 1967]

KM:
- 0.0012 mM for (6S)-5-formimino-5,6,7,8-tetrahydropteroylhexaglutamate; Sus scrofa [Paquin 1985]
- 0.002 mM for (6S)-5-formimino-5,6,7,8-tetrahydropteroylpentaglutamate; Sus scrofa [Paquin 1985]
- 0.0021 mM for (6S)-5-formimino-5,6,7,8-tetrahydropteroylheptaglutamate; Sus scrofa [Paquin 1985]
- 0.0029 mM for (6S)-5-formimino-5,6,7,8-tetrahydropteroyltetraglutamate; Sus scrofa [Paquin 1985]
- 0.017 mM for (6S)-5-formiminotetrahydropteroylpentaglutamate (monofunctional dimer); Sus scrofa [Findlay 1988]
- 0.021 mM for (6S)-5-formimino-5,6,7,8-tetrahydropteroyltriglutamate; Sus scrofa [Paquin 1985]
- 0.026 mM for 5-formiminotetrahydrofolate (in the presence of KCl); Sus scrofa [MacKenzie 1980a]
- 0.029 mM for (-)-formiminotetrahydropteroyltri-L-glutamate; Clostridium cylindrosporum [Uyeda 1967]
- 0.031 mM for (-)-formiminotetrahydrofolate; Clostridium cylindrosporum [Uyeda 1967]
- 0.04 mM for (-)-formiminotetrahydropteroyl-L-aspartate; Clostridium cylindrosporum [Uyeda 1967]
- 0.079 mM for (6S)-5-formiminotetrahydropteroylglutamate (monofunctional dimer); Sus scrofa [Findlay 1988]
- 0.149 mM for (6S)-5-formimino-5,6,7,8-tetrahydropteroylglutamate; Sus scrofa [Paquin 1985]
- 0.175 mM for 5-formiminotetrahydrofolate; Sus scrofa [MacKenzie 1980a]

Specific activity:
- 25 µmol/min/mg; Sus scrofa [MacKenzie 1980a]

Localisation:
- no interaction aith liver-specific cytoskeleton proteins; Homo sapiens [Renous 2004]
- centrosome; Homo sapiens [Hagiwara 2006]
- cytoplasm; Homo sapiens [Seimiya 2008]
- cytoplasmic vesicle membrane; Homo sapiens, Gallus gallus [Hennig 1998]
- cytosol; Homo sapiens [Renous 2004]
- cytosol (formiminotransferase-cyclodeaminase enzyme complex); Homo sapiens [Lapierre 1999]
- Golgi apparatus (Golgi apparatus, formiminotransferase-cyclodeaminase enzyme complex); Homo sapiens, Rattus norvegicus, Gallus gallus [Hennig 1998, Gao 1998, Bashour 1998]
- Golgi apparatus (associated); Rattus norvegicus [Mao 2004]
- Golgi apparatus (association, binds reversibly); Homo sapiens [Renous 2004]

Source tissue:
- BALB/c 3T3 cell; Homo sapiens [Hagiwara 2006]
- carcinoma cell (hepatocellular carcinoma tissue); Homo sapiens [Seimiya 2008]
- HeLa cell; Homo sapiens [Hagiwara 2006]
- HeLa cell (isoform of the formiminotransferase cyclodeaminase enzyme complex); Homo sapiens [Hennig 1998]
- hepatoma cell; Homo sapiens [Hennig 1998]
- hepatoma cell (HepG2 cell line); Homo sapiens [Lapierre 1999]
- hepatoma cell (isoform of the formiminotransferase cyclodeaminase enzyme complex); Gallus gallus [Hennig 1998]
- HSC-4 cell; Homo sapiens [Hagiwara 2006]
- kidney (isoform of the formiminotransferase cyclodeaminase enzyme complex); Canis lupus familiaris [Hennig 1998]
- liver; Sus scrofa, Oryctolagus cuniculus, Homo sapiens, Rattus norvegicus [Uyeda 1967, Slavik 1974, Drury 1975, Beaudet 1976, Drury 1977, MacKenzie 1980a, MacKenzie 1980b, MacKenzie 1980c, Paquin 1985, Findlay 1987, Findlay 1988, Hennig 1998, Gao 1998, Lapierre 1999, Murley 1993, Bashour 1998]
- liver (isoforms of the formiminotransferase cyclodeaminase enzyme complex); Meleagris gallopavo, Gallus gallus [Hennig 1998]
- urine; Homo sapiens, Rattus norvegicus [Cooperman 1985]

Subunits:
- homooctamer; Mammalia [Poon 2007]
- homooctamer (8 * 58000, SDS-PAGE); Homo sapiens [Renous 2004]
- octamer; Rattus norvegicus, Sus scrofa [Hennig 1998]
- octamer (8 * 58926, calculation from sequence of amino acid, formiminotransferase-cyclodeaminase enzyme complex); Sus scrofa [Murley 1993]
- octamer (8 * 59100, calculation from sequence of amono acid, isoform of formiminotransferase-cyclodeaminase enzyme complex); Gallus gallus [Hennig 1998]
- octamer (8 * 65800, sedimentation equilibrium in 5 M guanidine HCl, formiminotransferase-cyclodeaminase enzyme complex); Sus scrofa [Drury 1975]
- octamer (8* 58000, calculation from sequence of cDNA); Rattus norvegicus [Gao 1998, Bashour 1998]
- octamer (8* 62000, SDS-PAGE, formiminotransferase-cyclodeaminase enzyme complex); Sus scrofa [Drury 1975]
- octamer (each of the eight subunits of the formiminotransferase-cyclodeaminase enzyme complex is a bifunctional polypeptide); Sus scrofa [Drury 1977, MacKenzie 1980b]
- octamer (formiminotransferase-cyclodeaminase enzyme complex is composed of eight subunits arranged in a planar ring); Sus scrofa [Beaudet 1976, MacKenzie 1980b, Paquin 1985]
- oligomer (present in cells as an oligomer with a MG of 240000, each subunit has a MG of 62000, SDS-PAGE); Homo sapiens [Lapierre 1999]

Molecular weight:
- 38000 Da (calculated from Svedberg equation (sedimentation equilibrium?)); Clostridium cylindrosporum [Uyeda 1967]
- 496000 Da (sedimentation analysis); Homo sapiens [Renous 2004]
- 500000 Da (octamer); Mammalia [Poon 2007]
- 538000 Da (sedimentation equilibrium, formiminotransferase-cyclodeaminase enzyme complex); Sus scrofa [Drury 1975]
- 58000 Da (8 * 58000, SDS-PAGE); Homo sapiens [Renous 2004]
- 58870 Da (predicted and determined by immunoblot analysis of protein lysates); Homo sapiens [Seimiya 2008]
- 58926 Da (8 * 58926, calculation from sequence of amino acid, formiminotransferase-cyclodeaminase enzyme complex); Sus scrofa [Murley 1993]
- 59100 Da (8 * 59100, calculation from sequence of amono acid, isoform of formiminotransferase-cyclodeaminase enzyme complex); Gallus gallus [Hennig 1998]
- 65800 Da (8 * 65800, sedimentation equilibrium in 5 M guanidine HCl, formiminotransferase-cyclodeaminase enzyme complex); Sus scrofa [Drury 1975]

pH optimum:
- 7.2; Clostridium cylindrosporum [Uyeda 1967]

pH range:
- 5-8 (pH 5: 20% of maximal activity, pH 8: 30% of maximal activity); Clostridium cylindrosporum [Uyeda 1967]

Temperature range:
- 25-45 °C (enzyme activity increases in a linear manner, temperature optimum is not determined); Clostridium cylindrosporum [Uyeda 1967]

pH stability:
- 9.8 (stable for 2 h at 0°C); Clostridium cylindrosporum [Uyeda 1967]

Storage:
- -20°C, stable for several months at concentrations of 1 mg/ml; Clostridium cylindrosporum [Uyeda 1967]
- enzyme loses activity after repeated freezing and thawing; Clostridium cylindrosporum [Uyeda 1967]

Crystal structure:
- crystals belong to space group P4 with unit cell dimensions of a = b = 134.85 A and c = 156.37 A and four subunits in the asymmetric unit for a total of 32 selenium atoms; Rattus norvegicus [Mao 2004]
- formiminotransferase-cyclodeaminase enzyme complex; Sus scrofa [Drury 1975, Beaudet 1976, MacKenzie 1980a]
- in presence of folinic acid, two subdomains in a novel alpha/beta fold; Sus scrofa [Kohls 2000]
- nanodroplet vapor diffusion method, space group P2(1)2(1)2(1), unit cell parameters: a = 56.7 A, b = 71.88 A, c = 119.25 A; Thermotoga maritima [Xu 2005]

Cloning:
- expression in Escherichia coli, formiminotransferase-cyclodeaminase enzyme complex; Sus scrofa [Murley 1993]
- formiminotransferase-cyclodeaminase enzyme complex; Rattus norvegicus, Homo sapiens [Gao 1998, Lapierre 1999]

Purification:
- formiminotransferase-cyclodeaminase enzyme complex; Sus scrofa [Drury 1975, MacKenzie 1980a]
- partial; Sus scrofa [Slavik 1974]

Application:
- analysis (formiminotransferase cyclodeaminase enzyme complex represents a marker with which to explore ER-Golgi dynamics); Rattus norvegicus [Gao 1998]
- diagnostics (putative biomarker, FTCD is useful to distinguish early hepatocellular carcinoma from benign tumors such as regenerative nodule or focal nodular hyperplasia); Homo sapiens [Seimiya 2008]
- medicine (23 out of 38 patients with type 2 autoimmune hepatitis are positive for antibodies against enzyme, epitopes are mainly in formiminotransferase region); Rattus norvegicus [Muratori 2001]
- medicine (assay to determine N-formimino-L-glutamate in urine, blood and other fluids for folic acid deficiency); Homo sapiens [Cooperman 1985]
- medicine (autoantibodies of type 2 autoimmune hepatitis patients are directed against the mature, high-molecular form of enzyme); Homo sapiens [Renous 2004]

Names used:
- 58K Golgi protein; Homo sapiens [Hagiwara 2006]
- formimidoyltetrahydrofolate cyclodeaminase; Homo sapiens, Mammalia [Hagiwara 2006, Poon 2007]
- formiminotransferase cyclodeaminase; Homo sapiens, Mammalia [Hagiwara 2006, Poon 2007, Seimiya 2008]
- FTCD; Homo sapiens, Mammalia [Hagiwara 2006, Poon 2007, Seimiya 2008]

References:
[Rabinowitz 1956] Rabinowitz, J.C.; Pricer, W.E. Formimino-tetrahydrofolic acid and methenyltetrahydrofolic acid as intermediates in the formation of N10-formyltetrahydrofolic acid (1956), J. Am. Chem. Soc., 78, 5702-5704.
[Uyeda 1967] Uyeda, K.; Rabinowitz, J.C. Metabolism of formiminoglycine. Formiminotetrahydrofolate cyclodeaminase (1967), J. Biol. Chem., 242, 24-31.
[Slavik 1974] Slavik, K.; Zizkovsky, V.; Slavikova, V.; Fort, P. The purification of formiminotransferase and cyclodeaminase by combination of affinity chromatography and isoelectric focusing (1974), Biochem. Biophys. Res. Commun., 59, 1173-1184.
[Drury 1975] Drury, E.J.; Bazar, L.S.; MacKenzie, R.E. Formiminotransferase-cyclodeaminase from procine liver. Purification and physical properties of the enzyme complex (1975), Arch. Biochem. Biophys., 169, 662-668.
[Beaudet 1976] Beaudet, R.; MacKenzie, R.E. Formiminotransferase cyclodeaminase from porcine liver. An octomeric enzyme containing bifunctional polypeptides (1976), Biochim. Biophys. Acta, 453, 151-161.
[Drury 1977] Drury, E.J.; MacKenzie, R.E. Formiminotransferase-cyclodeaminase from porcine liver. A sulfhydryl essential for the deaminase activity of the bifunctional enzyme (1977), Can. J. Biochem., 55, 919-923.
[MacKenzie 1980a] MacKenzie, R.E. Formiminotransferase-cyclodeaminase: a bifunctional enzyme from porcine liver (1980), Methods Enzymol., 66, 626-630.
[MacKenzie 1980b] MacKenzie, R.E.; Aldridge, M.; Paquin, J. The bifunctional enzyme formiminotransferase-cyclodeaminase is a tetramer of dimers (1980), J. Biol. Chem., 255, 9474-9478.
[MacKenzie 1980c] MacKenzie, R.E.; Baugh, C.M. Tetrahydropterolypolyglutamate derivatives as substrates of two multifunctional proteins with folate-dependent enzyme activities (1980), Biochim. Biophys. Acta, 611, 187-195.
[Paquin 1985] Paquin, J.; Baugh, C.M.; MacKenzie, R.E. Channeling between the active sites of formiminotransferase-cyclodeaminase. Binding and kinetic studies (1985), J. Biol. Chem., 260, 14925-14931.
[Cooperman 1985] Cooperman, J.M. Formimino-L-glutamate (1985), Methods Enzym. Anal. , 3rd Ed. (Bergmeyer, H. U. , ed. ), 8, 514-521.
[Findlay 1987] Findlay, W.A.; MacKenzie, R.E. Dissociation of the octameric bifunctional enzyme formiminotransferase-cyclodeaminase in urea. Isolation of two monofunctional dimers (1987), Biochemistry, 26, 1948-1954.
[Findlay 1988] Findlay, W.A.; MacKenzie, R.E. Renaturation of formiminotransferase-cyclodeaminase from guanidine hydrochloride. Quaternary structure requirements for the activities and polyglutamate specificity (1988), Biochemistry, 27, 3404-3408.
[Hennig 1998] Hennig, D.; Scales, S.J.; Moreau, A.; Murley, L.L.; De Mey, J.; Kreis, T.E. A formiminotransferase cyclodeaminase isoform is localized to the Golgi complex and can mediate interaction of trans-Golgi network-derived vesicles with microtubules (1998), J. Biol. Chem., 273, 19602-19611.
[Gao 1998] Gao, Y.S.; Alvarez, C.; Nelson, D.S.; Sztul, E. Molecular cloning, characterization, and dynamics of rat formiminotransferase cyclodeaminase, a Golgi-associated 58-kDa protein (1998), J. Biol. Chem., 273, 33825-33834.
[Lapierre 1999] Lapierre, P.; Hajoui, O.; Homberg, J.C.; Alvarez, F. Formiminotransferase cyclodeaminase is an organ-specific autoantigen recognized by sera of patients with autoimmune hepatitis (1999), Gastroenterology, 116, 643-649.
[Murley 1993] Murley, L.L.; Mejia, N.R.; MacKenzie, R.E. The nucleotide sequence of porcine formiminotransferase cyclodeaminase. Expression and purification from Escherichia coli (1993), J. Biol. Chem., 268, 22820-22824.
[Bashour 1998] Bashour, A.M.; Bloom, G.S. 58K, a microtubule-binding Golgi protein, is a formiminotransferase cyclodeaminase (1998), J. Biol. Chem., 273, 19612-19617.
[Kohls 2000] Kohls, D.; Sulea, T.; Purisima, E.O.; MacKenzie, R.E.; Vrielink, A. The crystal structure of the formiminotransferase domain of formiminotransferase-cyclodeaminase: Implications for substrate channeling in a bifunctional enzyme (2000), Structure, 8, 35-46.
[Renous 2004] Renous, R.; Lapierre, P.; Djilali-Saiah, I.; Vitozzi, S.; Alvarez, F. Characterization of the antigenicity of the formiminotransferase-cyclodeaminase in type 2 autoimmune hepatitis (2004), Exp. Cell Res., 292, 332-341.
[Muratori 2001] Muratori, L.; Sztul, E.; Muratori, P.; Gao, Y.; Ripalti, A.; Ponti, C.; Lenzi, M.; Landini, M.P.; Bianchi, F.B. Distinct epitopes on formiminotransferase cyclodeaminase induce autoimmune liver cytosol antibody type 1 (2001), Hepatology, 34, 494-501.
[Mao 2004] Mao, Y.; Vyas, N.K.; Vyas, M.N.; Chen, D.H.; Ludtke, S.J.; Chiu, W.; Quiocho, F.A. Structure of the bifunctional and Golgi-associated formiminotransferase cyclodeaminase octamer (2004), EMBO J., 23, 2963-2971.
[Xu 2005] Xu, Q.; Schwarzenbacher, R.; McMullan, D.; Abdubek, P.; et al. Crystal structure of a formiminotetrahydrofolate cyclodeaminase (TM1560) from Thermotoga maritima at 2.80 A resolution reveals a new fold (2005), Proteins, 58, 976-981.
[Hagiwara 2006] Hagiwara, H.; Tajika, Y.; Matsuzaki, T.; Suzuki, T.; Aoki, T.; Takata, K. Localization of Golgi 58K protein (formiminotransferase cyclodeaminase) to the centrosome (2006), Histochem. Cell Biol., 126, 251-259.
[Poon 2007] Poon, B.K.; Chen, X.; Lu, M.; Vyas, N.K.; Quiocho, F.A.; Wang, Q.; Ma, J. Normal mode refinement of anisotropic thermal parameters for a supramolecular complex at 3.42-A crystallographic resolution (2007), Proc. Natl. Acad. Sci. USA, 104, 7869-7874.
[Seimiya 2008] Seimiya, M.; Tomonaga, T.; Matsushita, K.; Sunaga, M.; Oh-Ishi, M.; Kodera, Y.; Maeda, T.; Takano, S.; Togawa, A.; Yoshitomi, H.; Otsuka, M.; Yamamoto, M.; Nakano, M.; Miyazaki, M.; Nomura, F. Identification of novel immunohistochemical tumor markers for primary hepatocellular carcinoma; clathrin heavy chain and formiminotransferase cyclodeaminase (2008), Hepatology, 48, 519-530.